Pathway figure: DDX56 inhibits PRV replication through regulation of IFNB signaling pathway by targeting cGAS
Paper: DDX56 inhibits PRV replication through regulation of IFN-β signaling pathway by targeting cGAS. Jingying Xie, et al. Front Microbiol. 2022;13:932842. PMC9450509, F9
Text mining of the figure suggests these Homo sapiens genes: CGAS, TBK1, IRF3, DDX56

Caption: Model of DDX56 promotes IFN-β pathway activation to inhibit PRV infection. Cellular protein DDX56 promotes cGAS expression and interacts with cGAS. Further study shows DDX56 does not affect IRF3, but it promotes PRV-induced IRF3 phosphorylation. As expected, DDX56 expression promoted IRF3 translocation into the nucleus. Together, these findings demonstrate that DDX56 plays a positively regulation role in IFN-β production through interacting with cGAS and promoted the phosphorylation and nuclear translocation of IRF3.
